Triglycerides (part 1 of 2)
Homo sapiens, Comparative Toxicogenomics Database, MeSH D014280

Triglycerides results in increased secretion of protein:
- PPY, PYY (PMID 15998659)

Triglycerides results in decreased secretion of protein:
- GHRL (PMID 15998659)

Triglycerides affects the susceptibility to protein:
- IL1B (PMID 9312173)

Interactions in context:
- [Pesticides results in decreased expression of ACHE protein] which results in increased abundance of Triglycerides (PMID 23688862)
- AGT protein modified form results in increased secretion of and results in increased abundance of Triglycerides (PMID 16003179)
- [olmesartan co-treated with PD 123319] inhibits the reaction [AGT protein modified form results in increased secretion of and results in increased abundance of Triglycerides] (PMID 16003179)
- [AKT1 gene mutant form co-treated with MET gene mutant form] results in increased abundance of Triglycerides (PMID 32045588)
- Orlistat inhibits the reaction [[AKT1 gene mutant form co-treated with MET gene mutant form] results in increased abundance of Triglycerides] (PMID 32045588)
- ANGPTL4 protein polymorphism results in decreased abundance of Triglycerides (PMID 28842503)
- APOA5 gene SNP affects the abundance of Triglycerides (PMID 24097064)
- APOC3 gene SNP affects the abundance of Triglycerides (PMID 24097064)
- [BCHE gene SNP affects the susceptibility to Pesticides] which results in increased abundance of Triglycerides (PMID 33617373)
- [Triglycerides co-treated with Propofol] results in increased expression of C3 protein modified form (PMID 15983144)
- [CETP polymorphism affects the susceptibility to Simvastatin] which affects the abundance of Triglycerides (PMID 17931083)
- CETP protein promotes the reaction [Teniposide results in decreased abundance of Triglycerides] (PMID 25914138)
- CETP protein results in decreased abundance of Triglycerides (PMID 25914138)
- Teniposide promotes the reaction [CETP protein results in decreased abundance of Triglycerides] (PMID 25914138)
- DGAT2 protein results in increased chemical synthesis of Triglycerides (PMID 25745068)
- [Niacin results in decreased activity of DGAT2 protein] which results in decreased chemical synthesis of Triglycerides (PMID 15258194)
- Tetracycline promotes the reaction [DGAT2 protein results in increased chemical synthesis of Triglycerides] (PMID 25745068)
- [Troglitazone results in decreased expression of FADS2 mRNA] which affects the abundance of Triglycerides (PMID 11916926)
- FASN protein results in increased abundance of Triglycerides (PMID 26670611)
- [Glucose results in increased expression of FASN protein] which results in increased abundance of Triglycerides (PMID 18482975)
- Protein Kinase Inhibitors inhibits the reaction [FASN protein results in increased abundance of Triglycerides] (PMID 26670611)
- [Resveratrol results in increased activity of SIRT1 protein] inhibits the reaction [[Glucose results in increased expression of FASN protein] which results in increased abundance of Triglycerides] (PMID 18482975)
- Orlistat inhibits the reaction [Triglycerides results in decreased secretion of GHRL protein] (PMID 15998659)
- [Clozapine results in increased activity of HMGCR protein] which results in increased abundance of Triglycerides (PMID 16027736)
- [Haloperidol results in increased activity of HMGCR protein] which results in increased abundance of Triglycerides (PMID 16027736)
- Triglycerides affects the reaction [IL1B protein results in increased chemical synthesis of Nitric Oxide] (PMID 9312173)
- IRS1 gene polymorphism results in increased abundance of Triglycerides (PMID 10591678)
- [Triglycerides co-treated with Propofol] results in increased expression of KNG1 protein modified form (PMID 15983144)
- LIPF protein affects the hydrolysis of Triglycerides (PMID 11408251)
- [bisphenol A results in decreased expression of LPL mRNA] which affects the abundance of Triglycerides (PMID 22662114)
- LPL protein results in increased abundance of Triglycerides (PMID 18698144)
- [LPL protein results in increased hydrolysis of Triglycerides] which results in increased uptake of Triglycerides (PMID 15910848)
- Orlistat inhibits the reaction [[LPL protein results in increased hydrolysis of Triglycerides] which results in increased uptake of Triglycerides] (PMID 15910848)
- MIR125A mRNA results in increased abundance of Triglycerides (PMID 33952798)
- [NR1I2 results in increased susceptibility to Rifaximin] which results in increased abundance of Triglycerides (PMID 22790967)
- [NR5A2 protein results in decreased susceptibility to Dietary Fats] which results in decreased abundance of Triglycerides (PMID 29515023)
- PCYT1A protein inhibits the reaction [PLPP6 protein results in increased abundance of Triglycerides] (PMID 18930839)
- PEBP1 protein results in increased abundance of Triglycerides (PMID 26670611)
- PLPP6 protein results in increased abundance of Triglycerides (PMID 18930839)
- PML protein mutant form results in increased abundance of and results in increased secretion of Triglycerides (PMID 32929351)
- [PML protein mutant form results in increased susceptibility to Tretinoin] which results in increased abundance of and results in increased secretion of Triglycerides (PMID 32929351)
- PNLIP protein affects the hydrolysis of Triglycerides (PMID 11408251)
- PON1 gene mutant form affects the abundance of Triglycerides (PMID 14996478)
- [Bezafibrate binds to and results in increased activity of PPARA protein] which results in decreased abundance of Triglycerides (PMID 20404010)
- PPARD mRNA results in decreased uptake of Triglycerides (PMID 29289645)
- Orlistat inhibits the reaction [Triglycerides results in increased secretion of PPY protein] (PMID 15998659)
- PRKAA2 protein promotes the reaction [Resveratrol inhibits the reaction [Glucose results in increased abundance of Triglycerides]] (PMID 18482975)
- PRKAA2 protein promotes the reaction [SIRT1 protein inhibits the reaction [Glucose results in increased abundance of Triglycerides]] (PMID 18482975)
- [Resveratrol inhibits the reaction [Glucose results in decreased phosphorylation of and results in decreased activity of PRKAA2 protein]] which results in decreased abundance of Triglycerides (PMID 18482975)
- [Resveratrol results in increased phosphorylation of PRKAA2 protein] which results in decreased abundance of Triglycerides (PMID 18482975)
- SIRT1 protein promotes the reaction [[Resveratrol inhibits the reaction [Glucose results in decreased phosphorylation of and results in decreased activity of PRKAA2 protein]] which results in decreased abundance of Triglycerides] (PMID 18482975)
- Orlistat inhibits the reaction [Triglycerides results in increased secretion of PYY protein] (PMID 15998659)
- SIRT1 protein inhibits the reaction [Glucose results in increased abundance of Triglycerides] (PMID 18482975)
- SLC27A5 protein affects the abundance of Triglycerides (PMID 22531947)
- TRIB1 gene SNP affects the abundance of Triglycerides (PMID 24097064)

Effects on cell and tissue processes:
- AICA ribonucleotide inhibits the reaction [[Oleic Acid affects cellular triglyceride homeostasis] which results in increased abundance of Triglycerides], in Hep G2 Cells (PMID 24286368)
- Bezafibrate inhibits the reaction [[Fatty Acids, Nonesterified affects cellular triglyceride homeostasis] which results in increased abundance of Triglycerides], in Hep G2 Cells (PMID 28554169)
- cordycepin inhibits the reaction [[Oleic Acid affects cellular triglyceride homeostasis] which results in increased abundance of Triglycerides], in Hep G2 Cells (PMID 24286368)
- dorsomorphin inhibits the reaction [cordycepin inhibits the reaction [[Oleic Acid affects cellular triglyceride homeostasis] which results in increased abundance of Triglycerides]], in Hep G2 Cells (PMID 24286368)
- [Fatty Acids, Nonesterified affects cellular triglyceride homeostasis] which results in increased abundance of Triglycerides, in Hep G2 Cells (PMID 28554169)
- FGF21 protein affects the reaction [neohesperidin inhibits the reaction [[Fatty Acids, Nonesterified affects cellular triglyceride homeostasis] which results in increased abundance of Triglycerides]], in Hep G2 Cells (PMID 28554169)
- naringin inhibits the reaction [[Fatty Acids, Nonesterified affects cellular triglyceride homeostasis] which results in increased abundance of Triglycerides], in Hep G2 Cells (PMID 28554169)
- neohesperidin inhibits the reaction [[Fatty Acids, Nonesterified affects cellular triglyceride homeostasis] which results in increased abundance of Triglycerides], in Hep G2 Cells (PMID 28554169)
- nuciferine inhibits the reaction [[Oleic Acid affects cellular triglyceride homeostasis] which results in increased abundance of Triglycerides], in Hep G2 Cells (PMID 26539118)
- [Oleic Acid affects cellular triglyceride homeostasis] which results in increased abundance of Triglycerides, in Hep G2 Cells (PMID 24286368, 26539118)
- PASK protein promotes the reaction [[Oleic Acid affects cellular triglyceride homeostasis] which results in increased abundance of Triglycerides], in Hep G2 Cells (PMID 26539118)
- Vitamin E inhibits the reaction [[Oleic Acid affects cellular triglyceride homeostasis] which results in increased abundance of Triglycerides], in Hep G2 Cells (PMID 26539118)
- [2-chloroethyl ethyl sulfide affects lipid biosynthetic process] which results in increased abundance of Triglycerides, in Bronchi, Epithelial Cells, Cell Line, Transformed (PMID 36106344)
- [(IR,2R)-2-(4'-(3-phenyl-ureido)-biphenyl-4-carbonyl)cyclopentanecarboxylic acid affects lipid biosynthetic process] which results in decreased abundance of Triglycerides, in Bronchi, Epithelial Cells, Cell Line, Transformed (PMID 36106344)
- (IR,2R)-2-(4'-(3-phenyl-ureido)-biphenyl-4-carbonyl)cyclopentanecarboxylic acid inhibits the reaction [[2-chloroethyl ethyl sulfide affects lipid biosynthetic process] which results in increased abundance of Triglycerides], in Bronchi, Epithelial Cells, Cell Line, Transformed (PMID 36106344)
- [POMC results in increased lipid biosynthetic process] which results in increased chemical synthesis of Triglycerides, in Liver (PMID 180223)
- [ZLN005 affects lipid biosynthetic process] which results in decreased abundance of Triglycerides, in Bronchi, Epithelial Cells, Cell Line, Transformed (PMID 36106344)
- ZLN005 inhibits the reaction [[2-chloroethyl ethyl sulfide affects lipid biosynthetic process] which results in increased abundance of Triglycerides], in Bronchi, Epithelial Cells, Cell Line, Transformed (PMID 36106344)
- [alisol B 23-acetate affects lipid homeostasis] which results in decreased abundance of Triglycerides, in Caco-2 Cells (PMID 33234731)
- [Diethylhexyl Phthalate results in decreased lipid homeostasis] which results in increased abundance of Triglycerides, in Hepatocytes, Cell Line, Tumor (PMID 32353385)
- [perfluorooctane sulfonic acid results in decreased lipid homeostasis] which results in decreased abundance of Triglycerides, in Hepatocytes, Cell Line, Tumor (PMID 32353385)
- [perfluorooctanoic acid results in decreased lipid homeostasis] which results in increased abundance of Triglycerides, in Hepatocytes, Cell Line, Tumor (PMID 32353385)
- [Rosiglitazone results in decreased lipid homeostasis] which results in increased abundance of Triglycerides, in Hepatocytes, Cell Line, Tumor (PMID 32353385)
- [tributyltin results in decreased lipid homeostasis] which results in increased abundance of Triglycerides, in Hepatocytes, Cell Line, Tumor (PMID 32353385)
- 2,4,6-trimethyl-N-((3'-(methylsulfonyl)-4-biphenylyl)methyl)-N-((5-(trifluoromethyl)-2-furanyl)methyl)benzenesulfonamide inhibits the reaction [[alisol B 23-acetate results in decreased lipid import into cell] which results in decreased abundance of Triglycerides], in Caco-2 Cells (PMID 33234731)
- alisol B 23-acetate inhibits the reaction [[Fatty Acids results in increased lipid import into cell] which results in increased abundance of Triglycerides], in Hepatocytes (PMID 32739470)
- [alisol B 23-acetate results in decreased lipid import into cell] which results in decreased abundance of Triglycerides, in Caco-2 Cells (PMID 33234731)
- [Fatty Acids results in increased lipid import into cell] which results in increased abundance of Triglycerides, in Hepatocytes (PMID 32739470)
- Agmatine inhibits the reaction [[Palmitic Acid affects lipid metabolic process] which results in increased abundance of Triglycerides], in Microvessels, Endothelial Cells, Cell Line (PMID 35747990)
- dorsomorphin inhibits the reaction [Agmatine inhibits the reaction [[Palmitic Acid affects lipid metabolic process] which results in increased abundance of Triglycerides]], in Microvessels, Endothelial Cells, Cell Line (PMID 35747990)
- [Palmitic Acid affects lipid metabolic process] which results in increased abundance of Triglycerides, in Microvessels, Endothelial Cells, Cell Line (PMID 35747990)
- [Isoniazid affects lipid modification] which affects the lipidation of Triglycerides, in Hep G2 Cells (PMID 40015660)
- [Aerosols affects membrane raft organization] which results in decreased abundance of Triglycerides, in A549 Cells, Membrane Microdomains (PMID 33469865)
- [Aerosols affects membrane raft organization] which results in increased abundance of Triglycerides, in A549 Cells, Membrane Microdomains (PMID 33469865)
- Nicotine affects the reaction [[Aerosols affects membrane raft organization] which results in decreased abundance of Triglycerides], in A549 Cells, Membrane Microdomains (PMID 33469865)
- Nicotine inhibits the reaction [[Aerosols affects membrane raft organization] which results in decreased abundance of Triglycerides], in A549 Cells, Membrane Microdomains (PMID 33469865)
- Nicotine promotes the reaction [[Aerosols affects membrane raft organization] which results in decreased abundance of Triglycerides], in A549 Cells, Membrane Microdomains (PMID 33469865)
- Nicotine promotes the reaction [[Aerosols affects membrane raft organization] which results in increased abundance of Triglycerides], in A549 Cells, Membrane Microdomains (PMID 33469865)
- [alisol B 23-acetate results in increased negative regulation of triglyceride biosynthetic process] which results in decreased abundance of Triglycerides, in Hepatocytes (PMID 35523117)
- [Glucose results in increased positive regulation of lipid storage] which results in increased uptake of Triglycerides, in Adipocytes, Cells, Cultured (PMID 30971429)
- [diosbulbin B results in increased positive regulation of triglyceride biosynthetic process] which results in increased abundance of Triglycerides, in Hep G2 Cells (PMID 39368342)
- [perfluorooctanoic acid results in increased positive regulation of triglyceride metabolic process] which results in increased abundance of Triglycerides, in Liver (PMID 34627976)
- [geraniol affects regulation of lipid biosynthetic process] which results in increased chemical synthesis of Triglycerides, in Hep G2 Cells (PMID 21735455)
- [perfluorohexanesulfonic acid affects regulation of lipid biosynthetic process] which affects the abundance of Triglycerides, in Milk, Human (PMID 34500360)
- [perfluoro-n-nonanoic acid affects regulation of lipid biosynthetic process] which affects the abundance of Triglycerides, in Milk, Human (PMID 34500360)
- [perfluorooctane sulfonic acid affects regulation of lipid biosynthetic process] which affects the abundance of Triglycerides, in Milk, Human (PMID 34500360)
- [perfluorooctanoic acid affects regulation of lipid biosynthetic process] which affects the abundance of Triglycerides, in Milk, Human (PMID 34500360)
- [Simvastatin affects regulation of lipid biosynthetic process] which results in increased chemical synthesis of Triglycerides, in Hep G2 Cells (PMID 21735455)
- Simvastatin promotes the reaction [[geraniol affects regulation of lipid biosynthetic process] which results in increased chemical synthesis of Triglycerides], in Hep G2 Cells (PMID 21735455)
- [Dietary Fats affects regulation of lipid metabolic process] which results in increased abundance of Triglycerides, in Plasma (PMID 2311973)
- [MDCO-216 affects regulation of lipid metabolic process] which results in increased abundance of Triglycerides, in Serum (PMID 27418968)
- [Organophosphates affects regulation of lipid metabolic process] which results in increased abundance of Triglycerides, in Granulosa Cells, Cell Line, Tumor (PMID 38603619)
- [[Phthalic Acids results in increased abundance of monobutyl phthalate] which affects regulation of triglyceride biosynthetic process] which results in decreased abundance of Triglycerides, in Blood (PMID 37741207)
- [N-(oxo-5,6-dihydrophenanthridin-2-yl)-N,N-dimethylacetamide hydrochloride affects regulation of triglyceride metabolic process] which results in decreased abundance of Triglycerides, in Hep G2 Cells (PMID 29317476)
- Chloroquine promotes the reaction [[lead acetate results in increased sequestering of triglyceride] which results in increased abundance of Triglycerides], in Hep G2 Cells (PMID 34842334)
- [lead acetate results in increased sequestering of triglyceride] which results in increased abundance of Triglycerides, in Hep G2 Cells (PMID 34842334)
- Sirolimus inhibits the reaction [[lead acetate results in increased sequestering of triglyceride] which results in increased abundance of Triglycerides], in Hep G2 Cells (PMID 34842334)
- SRT1720 inhibits the reaction [[lead acetate results in increased sequestering of triglyceride] which results in increased abundance of Triglycerides], in Hep G2 Cells (PMID 34842334)
- [argan oil affects triglyceride biosynthetic process] which affects the abundance of Triglycerides, in Plasma (PMID 29130532)
- [clothianidin affects triglyceride biosynthetic process] which results in increased abundance of Triglycerides, in Hepatocytes, Cell Line, Tumor (PMID 32201337)
- [[clothianidin co-treated with enilconazole] affects triglyceride biosynthetic process] which results in increased abundance of Triglycerides, in Hepatocytes, Cell Line, Tumor (PMID 32201337)
- [[clothianidin co-treated with thiacloprid] affects triglyceride biosynthetic process] which results in increased abundance of Triglycerides, in Hepatocytes, Cell Line, Tumor (PMID 32201337)
- [CP-640186 results in decreased triglyceride biosynthetic process] which results in decreased abundance of and results in decreased secretion of Triglycerides, in Hep G2 Cells (PMID 12842871)
- [enilconazole affects triglyceride biosynthetic process] which results in increased abundance of Triglycerides, in Hepatocytes, Cell Line, Tumor (PMID 32201337)
- [[enilconazole co-treated with thiacloprid] affects triglyceride biosynthetic process] which results in increased abundance of Triglycerides, in Hepatocytes, Cell Line, Tumor (PMID 32201337)
- [thiacloprid affects triglyceride biosynthetic process] which results in increased abundance of Triglycerides, in Hepatocytes, Cell Line, Tumor (PMID 32201337)
- [[thiacloprid co-treated with clothianidin co-treated with enilconazole] affects triglyceride biosynthetic process] which results in increased abundance of Triglycerides, in Hepatocytes, Cell Line, Tumor (PMID 32201337)
- ACHE gene SNP affects the reaction [[Pesticides affects triglyceride homeostasis] which affects the abundance of Triglycerides], in Serum (PMID 33617373)
- BCHE gene SNP affects the reaction [[Pesticides affects triglyceride homeostasis] which affects the abundance of Triglycerides], in Serum (PMID 33617373)
- [Benzo(a)pyrene affects triglyceride homeostasis] which results in increased abundance of Triglycerides (PMID 37019984)
- [Calcifediol affects triglyceride homeostasis] which results in increased abundance of Triglycerides, in Serum (PMID 24401716)
- [Ethanol results in decreased triglyceride homeostasis] which results in increased abundance of Triglycerides, in Serum (PMID 35713687)
- Fenofibrate inhibits the reaction [[[Tretinoin co-treated with Arsenic Trioxide] results in decreased triglyceride homeostasis] which results in increased abundance of Triglycerides], in Serum (PMID 32929351)
- [Fenofibrate results in increased triglyceride homeostasis] which results in decreased abundance of Triglycerides, in Serum (PMID 32929351)
- [[HECTD4 gene SNP affects the susceptibility to Ethanol] which results in decreased triglyceride homeostasis] which results in decreased abundance of Triglycerides, in Serum (PMID 35713687)
- [Hydrogen Peroxide results in decreased triglyceride homeostasis] which results in increased abundance of Triglycerides, in Hep G2 Cells (PMID 29317476)
- PPARA protein promotes the reaction [[Fenofibrate results in increased triglyceride homeostasis] which results in decreased abundance of Triglycerides], in Hep G2 Cells (PMID 24752549)
- PPARA protein promotes the reaction [[linalool results in increased triglyceride homeostasis] which results in decreased abundance of Triglycerides], in Hep G2 Cells (PMID 24752549)
- [[Tretinoin co-treated with Arsenic Trioxide co-treated with Fenofibrate] results in increased triglyceride homeostasis] which results in decreased abundance of Triglycerides, in Serum (PMID 32929351)
- [[Tretinoin co-treated with Arsenic Trioxide] results in decreased triglyceride homeostasis] which results in increased abundance of Triglycerides, in Serum (PMID 32929351)
- [tri-(2-chloroisopropyl)phosphate results in decreased triglyceride homeostasis] which results in increased abundance of Triglycerides, in Hep G2 Cells (PMID 30966736)
- [triparacresyl phosphate results in decreased triglyceride homeostasis] which results in increased abundance of Triglycerides, in Hep G2 Cells (PMID 30966736)
- [triphenyl phosphate results in decreased triglyceride homeostasis] which results in increased abundance of Triglycerides, in Hep G2 Cells (PMID 30966736)
- [tris(1,3-dichloro-2-propyl)phosphate results in decreased triglyceride homeostasis] which results in increased abundance of Triglycerides, in Hep G2 Cells (PMID 30966736)
- [tris(2,3-dibromopropyl)phosphate results in decreased triglyceride homeostasis] which results in increased abundance of Triglycerides, in Hep G2 Cells (PMID 30966736)
- [tris(chloroethyl)phosphate results in decreased triglyceride homeostasis] which results in increased abundance of Triglycerides, in Hep G2 Cells (PMID 30966736)
- 1,2-bis(2-aminophenoxy)ethane N,N,N',N'-tetraacetic acid acetoxymethyl ester inhibits the reaction [[[Cadmium Chloride results in increased abundance of Cadmium] which affects triglyceride metabolic process] which results in increased abundance of and results in increased secretion of Triglycerides], in Hep G2 Cells (PMID 34516972)
- [1,3-dichloro-2-propanol affects triglyceride metabolic process] which results in increased abundance of Triglycerides, in Hep G2 Cells (PMID 33581215)
- 2,3,5,4'-tetrahydroxystilbene 2-O-glucopyranoside inhibits the reaction [[osteum affects triglyceride metabolic process] which results in increased abundance of Triglycerides], in Hep G2 Cells (PMID 33596472)
- 2-aminoethoxydiphenyl borate inhibits the reaction [[[Cadmium Chloride results in increased abundance of Cadmium] which affects triglyceride metabolic process] which results in increased abundance of and results in increased secretion of Triglycerides], in Hep G2 Cells (PMID 34516972)
- [2-chloro-N-(4-chlorobiphenyl-2-yl)nicotinamide affects triglyceride metabolic process] which results in increased abundance of Triglycerides, in Liver, Cell Line, Tumor (PMID 32810590)
- [2-ethylhexanoic acid affects triglyceride metabolic process] which affects the abundance of Triglycerides, in Hepatocytes, Cell Line, Transformed (PMID 34778935)
- [2-propyl-4-pentenoic acid affects triglyceride metabolic process] which affects the abundance of Triglycerides, in Hepatocytes, Cell Line, Transformed (PMID 34778935)
- 3-methyladenine promotes the reaction [[1,3-dichloro-2-propanol affects triglyceride metabolic process] which results in increased abundance of Triglycerides], in Hep G2 Cells (PMID 33581215)
- [4,8-dioxa-3H-perfluorononanoic acid affects triglyceride metabolic process] which results in increased abundance of Triglycerides, in Liver, Cell Line, Tumor (PMID 38117326)
- [4-pentenoic acid affects triglyceride metabolic process] which results in increased abundance of Triglycerides, in Hepatocytes, Cell Line, Transformed (PMID 34778935)
- 4-phenylbutyric acid inhibits the reaction [[bisphenol A affects triglyceride metabolic process] which results in increased abundance of Triglycerides], in Liver, Cell Line, Transformed (PMID 36670177)
- 7-methyl-5-(1-((3-(trifluoromethyl)phenyl)acetyl)-2,3-dihydro-1H-indol-5-yl)-7H-pyrrolo(2,3-d)pyrimidin-4-amine inhibits the reaction [[trimethyloxamine affects triglyceride metabolic process] which results in increased abundance of Triglycerides], in Hep G2 Cells (PMID 39153559)
- ACACB protein affects the reaction [[Glucose affects triglyceride metabolic process] which results in increased abundance of Triglycerides], in Podocytes, Cells, Cultured (PMID 33957017)
- ADIPOR2 protein affects the reaction [[Cadmium Chloride affects triglyceride metabolic process] which results in increased abundance of Triglycerides], in Fetus, Hepatocytes, Cell Line (PMID 35183672)
- Agmatine inhibits the reaction [[Palmitic Acid affects triglyceride metabolic process] which results in increased abundance of Triglycerides], in Microvessels, Endothelial Cells, Cell Line (PMID 35747990)
- [Amiodarone affects triglyceride metabolic process] which results in increased abundance of Triglycerides, in Hep G2 Cells (PMID 32651653)
- [Amiodarone affects triglyceride metabolic process] which results in increased abundance of Triglycerides, in Liver, Cell Line, Tumor (PMID 34273450)
- [Amiodarone affects triglyceride metabolic process] which results in increased abundance of Triglycerides, in Hepatocytes, Cell Line, Transformed, Spheroids, Cellular (PMID 34762139)
- [[Amiodarone co-treated with Benzoic Acid co-treated with cyproconazole co-treated with flusilazole co-treated with enilconazole co-treated with prochloraz co-treated with propiconazole co-treated with tebuconazole] affects triglyceride metabolic process] which results in increased abundance of Triglycerides, in Liver, Cell Line, Tumor (PMID 34273450)
- [ammonium 2,3,3,3-tetrafluoro-2-(heptafluoropropoxy)-propanoate affects triglyceride metabolic process] which results in increased abundance of Triglycerides, in Liver, Cell Line, Tumor (PMID 38117326)
- armepavine inhibits the reaction [[osteum affects triglyceride metabolic process] which results in increased abundance of Triglycerides], in Hep G2 Cells (PMID 33596472)
- [Arsenic affects triglyceride metabolic process] which results in decreased abundance of Triglycerides, in Hep G2 Cells, Intracellular Space (PMID 33736254)
- Ascorbic Acid inhibits the reaction [[Valproic Acid affects triglyceride metabolic process] which results in increased abundance of Triglycerides], in Hepatocytes, Cell Line (PMID 33007364)
- astragalin inhibits the reaction [[osteum affects triglyceride metabolic process] which results in increased abundance of Triglycerides], in Hep G2 Cells (PMID 33596472)
- [azoxystrobin affects triglyceride metabolic process] which results in increased abundance of Triglycerides, in Liver, Cell Line, Tumor (PMID 32810590)
- [bafilomycin A1 affects triglyceride metabolic process] which results in increased abundance of and results in increased secretion of Triglycerides, in Hep G2 Cells (PMID 34516972)
- Benzo(a)pyrene inhibits the reaction [Estradiol inhibits the reaction [[Oleic Acid affects triglyceride metabolic process] which results in increased abundance of Triglycerides]], in Hep G2 Cells (PMID 31730885)
- [Benzoic Acid affects triglyceride metabolic process] which results in increased abundance of Triglycerides, in Liver, Cell Line, Tumor (PMID 34273450)
- [benzyloxycarbonylleucyl-leucyl-leucine aldehyde affects triglyceride metabolic process] which results in increased secretion of Triglycerides, in Hep G2 Cells (PMID 34516972)
- benzyloxycarbonylleucyl-leucyl-leucine aldehyde promotes the reaction [[[Cadmium Chloride results in increased abundance of Cadmium] which affects triglyceride metabolic process] which results in increased secretion of Triglycerides], in Hep G2 Cells (PMID 34516972)
- benzyloxycarbonyltyrosyl-valyl-alanyl-aspartic acid fluoromethyl ketone inhibits the reaction [perfluorodecanoic acid promotes the reaction [[Oleic Acid affects triglyceride metabolic process] which results in increased abundance of Triglycerides]], in Hep G2 Cells, Intracellular Space (PMID 36423729)
- [Bexarotene affects triglyceride metabolic process] which results in increased abundance of Triglycerides, in Hepatocytes, Cell Line (PMID 32123961)
- Bexarotene promotes the reaction [[GW 3965 affects triglyceride metabolic process] which results in increased abundance of Triglycerides], in Hepatocytes, Cell Line (PMID 32123961)
- Bexarotene promotes the reaction [[paxilline affects triglyceride metabolic process] which results in increased abundance of Triglycerides], in Hepatocytes, Cell Line (PMID 32123961)
- Bexarotene promotes the reaction [[T0901317 affects triglyceride metabolic process] which results in increased abundance of Triglycerides], in Hepatocytes, Cell Line (PMID 32123961)
